Olfactory transduction
Signed signalling graph, receptors to effectors. Organism: Homo sapiens.
Genes (411): ADCY3, ANO2, ARRB1, ARRB2, CALM1, CALM2, CALM3, CALML3, CALML5, CALML6, CAMK2A, CAMK2B, CAMK2D, CAMK2G, CNGA2, CNGA3, CNGA4, CNGB1, GNAL, GNB1, GNG13, GNG7, GRK2, GRK3, GUCY2D, LOC102723532, NCALD, OR10A2, OR10A3, OR10A4, OR10A5, OR10A6, OR10A7, OR10AD1, OR10AG1, OR10C1, OR10G2, OR10G3, OR10G4, OR10G7, OR10G8, OR10G9, OR10H1, OR10H2, OR10H3, OR10H4, OR10H5, OR10J1, OR10J3, OR10J5, OR10K1, OR10K2, OR10P1, OR10Q1, OR10R2, OR10S1, OR10T2, OR10V1, OR10W1, OR10X1, OR10Z1, OR11A1, OR11G2, OR11H1, OR11H12, OR11H4, OR11H6, OR11L1, OR12D2, OR12D3, OR13A1, OR13C2, OR13C3, OR13C4, OR13C5, OR13C8, OR13C9, OR13D1, OR13F1, OR13G1, OR13H1, OR13J1, OR14A16, OR14C36, OR14I1, OR14J1, OR1A1, OR1A2, OR1B1, OR1C1, OR1D2, OR1D5, OR1E1, OR1E2, OR1F1, OR1G1, OR1I1, OR1J1, OR1J2, OR1J4, OR1K1, OR1L1, OR1L3, OR1L4, OR1L6, OR1L8, OR1M1, OR1N1, OR1N2, OR1Q1, OR1S1, OR1S2, OR2A1, OR2A12, OR2A14, OR2A2, OR2A25, OR2A4, OR2A42, OR2A5, OR2A7, OR2AE1, OR2AG1, OR2AG2, OR2AK2, OR2AP1, OR2AT4, OR2B11, OR2B2, OR2B3, OR2B6, OR2C1, OR2C3, OR2D2, OR2D3, OR2F1, OR2F2, OR2G2, OR2G3, OR2G6, OR2H1, OR2H2, OR2J2, OR2J3, OR2K2, OR2L13, OR2L2, OR2L3, OR2L5, OR2L8, OR2M2, OR2M3, OR2M4, OR2M5, OR2M7, OR2S2, OR2T1, OR2T10, OR2T11, OR2T12, OR2T2, OR2T27, OR2T29, OR2T3, OR2T33, OR2T34, OR2T4, OR2T5, OR2T6, OR2T8, OR2V1, OR2V2, OR2W1, OR2W3, OR2Y1, OR2Z1, OR3A1, OR3A2, OR3A3, OR4A15, OR4A16, OR4A47, OR4A5, OR4B1, OR4C11, OR4C12, OR4C13, OR4C15, OR4C16, OR4C3, OR4C45, OR4C46, OR4C6, OR4D1, OR4D10, OR4D11, OR4D2, OR4D5, OR4D6, OR4D9, OR4E2, OR4F15, OR4F16, OR4F17, OR4F21, OR4F29, OR4F3, OR4F4, OR4F5, OR4F6, OR4K1, OR4K13, OR4K14, OR4K15, OR4K17, OR4K2, OR4K5, OR4L1, OR4M1, OR4M2, OR4N2, OR4N4, OR4N5, OR4P4, OR4Q3, OR4S1, OR4S2, OR4X1, OR4X2, OR51A2, OR51A4, OR51A7, OR51B2, OR51B4, OR51B5, OR51B6, OR51D1, OR51E1, OR51E2, OR51F1, OR51F2, OR51G1, OR51G2, OR51I1, OR51I2, OR51L1, OR51M1, OR51Q1, OR51S1, OR51T1, OR51V1, OR52A1, OR52A5, OR52B2, OR52B4, OR52B6, OR52D1, OR52E2, OR52E4, OR52E6, OR52E8, OR52H1, OR52I1, OR52I2, OR52J3, OR52K1, OR52K2, OR52L1, OR52M1, OR52N1, OR52N2, OR52N4, OR52N5, OR52R1, OR52W1, OR56A1, OR56A3, OR56A4, OR56A5, OR56B1, OR56B4, OR5A1, OR5A2, OR5AC2, OR5AK2, OR5AN1, OR5AP2, OR5AR1, OR5AS1, OR5AU1, OR5B12, OR5B17, OR5B2, OR5B21, OR5B3, OR5C1, OR5D13, OR5D14, OR5D16, OR5D18, OR5F1, OR5H1, OR5H14, OR5H2, OR5H6, OR5I1, OR5J2, OR5K1, OR5K2, OR5K3, OR5K4, OR5L1, OR5L2, OR5M1, OR5M10, OR5M11, OR5M3, OR5M8, OR5M9, OR5P2, OR5P3, OR5T1, OR5T2, OR5T3, OR5V1, OR5W2, OR6A2, OR6B1, OR6B2, OR6B3, OR6C1, OR6C2, OR6C3, OR6C4, OR6C6, OR6C65, OR6C68, OR6C70, OR6C74, OR6C75, OR6C76, OR6F1, OR6K2, OR6K3, OR6K6, OR6M1, OR6N1, OR6N2, OR6P1, OR6Q1, OR6S1, OR6T1, OR6V1, OR6X1, OR6Y1, OR7A10, OR7A17, OR7A5, OR7C1, OR7C2, OR7D2, OR7D4, OR7E24, OR7G1, OR7G2, OR7G3, OR8A1, OR8B12, OR8B2, OR8B3, OR8B4, OR8B8, OR8D1, OR8D2, OR8D4, OR8G1, OR8G2P, OR8G5, OR8H1, OR8H2, OR8H3, OR8I2, OR8J1, OR8J3, OR8K1, OR8K3, OR8K5, OR8S1, OR8U1, OR8U3, OR8U8, OR8U9, OR9A2, OR9A4, OR9G1, OR9G4, OR9G9, OR9I1, OR9K2, OR9Q1, OR9Q2, PDE1A, PDE1B, PDE1C, PDE2A, PRKACA, PRKACB, PRKACG, PRKG1, PRKG2, RGS2

ARRB1 (any of ARRB1, ARRB2) inhibits (-) 102723532
ADRBK1 (any of GRK2, GRK3) inhibits (-) 102723532
102723532 (any of LOC102723532, OR5I1, OR52E2, OR52J3, OR51L1, OR51A7, OR51S1, OR51F2, OR52R1, OR4C46, OR4X2, OR4B1, OR52M1, OR52K2, OR5P2, OR5P3, OR8I2, OR2D3, OR2D2, OR52W1, OR56A4, OR56A1, OR2AP1, OR10P1, OR10AD1, OR10A7, OR4K14, OR4L1, OR11H6, OR4D2, OR7D4, OR7G1, OR1M1, OR1I1, OR10H4, OR2M5, OR2M3, OR2T12, OR14C36, OR2T34, OR2T10, OR2T4, OR2T11, OR10J5, OR2B11, OR10T2, OR6P1, OR10X1, OR10Z1, OR6K6, OR6N1, OR9A4, OR2Y1, OR9A2, OR2A14, OR6B1, OR2F2, OR13C5, OR13C8, OR13C3, OR13C4, OR13F1, OR1L8, OR1N2, OR1N1, OR52B4, OR52I2, OR51E1, OR10A5, OR2AG1, OR6B3, OR1Q1, OR7D2, OR56B4, OR8U1, OR4C16, OR4C11, OR4S2, OR4C6, OR5D14, OR5L1, OR5D18, OR5AS1, OR8K5, OR5T2, OR8H1, OR8K3, OR8J1, OR8U3, OR5M3, OR5M8, OR5M11, OR5AR1, OR8B12, OR8G5, OR10G8, OR10G9, OR10S1, OR6T1, OR4D5, OR6Q1, OR9I1, OR9Q1, OR9Q2, OR1S2, OR1S1, OR10Q1, OR5B17, OR5B21, OR5A2, OR5A1, OR4D6, OR4D11, OR52A1, OR6C74, OR6C3, OR2T6, OR1L4, OR52B2, OR4C3, OR4S1, OR51F1, OR1C1, OR1A2, OR2F1, OR2B6, OR1J4, OR2M4, OR2L2, OR2K2, OR7A17, OR5L2, OR5K1, OR5H1, OR10J1, OR8G2P, OR8B8, OR8G1, OR10A3, OR12D2, OR11A1, OR10H3, OR10G3, OR10G2, OR10H2, OR10H1, OR8B2, OR7E24, OR7C2, OR7A5, OR7C1, OR4F4, OR4F3, OR4E2, OR4D1, OR2W1, OR2V1, OR2T1, OR2J2, OR2H1, OR1L3, OR1L1, OR1J2, OR51B5, OR10AG1, OR5J2, OR4C13, OR4C12, OR51V1, OR8D1, OR8D2, OR8B4, OR9G4, OR10A4, OR6C6, OR4N4, OR2Z1, OR10H5, OR2L13, OR14A16, OR2V2, OR13C9, OR13D1, OR8D4, OR5F1, OR5AP2, OR52L1, OR2AG2, OR52B6, OR2AT4, OR10A2, OR6C2, OR6C4, OR8S1, OR6S1, OR6F1, OR2W3, OR2T8, OR2T3, OR10R2, OR2T29, OR6V1, OR2A12, OR2A1, OR1J1, OR1B1, OR13H1, OR56B1, OR6B2, OR52K1, OR52I1, OR51D1, OR52A5, OR51B6, OR51M1, OR51Q1, OR51I1, OR51I2, OR52D1, OR52H1, OR52N4, OR52N5, OR52N2, OR52E6, OR52E8, OR52E4, OR56A3, OR56A5, OR10A6, OR4X1, OR5D13, OR5D16, OR5W2, OR8H2, OR8H3, OR5T3, OR5T1, OR8K1, OR5M9, OR5M10, OR5M1, OR9G1, OR5AK2, OR5B2, OR5B12, OR5AN1, OR4D10, OR4D9, OR10V1, OR6X1, OR6M1, OR10G4, OR10G7, OR8B3, OR8A1, OR6C1, OR6C75, OR6C76, OR6C70, OR4N2, OR4K2, OR4K13, OR4K17, OR4N5, OR11G2, OR11H4, OR5AU1, OR4M2, OR4F6, OR4F15, OR7G2, OR7G3, OR7A10, OR10K2, OR10K1, OR6Y1, OR6K3, OR11L1, OR2L8, OR2AK2, OR2L3, OR2M2, OR2T33, OR2M7, OR2G6, OR2A25, OR13J1, OR13C2, OR1L6, OR5C1, OR1K1, OR2A5, OR2A7, OR51T1, OR51A4, OR51A2, OR2T2, OR2T5, OR14I1, OR5K2, OR2A42, OR2T27, OR4A47, OR4C45, OR5H14, OR5K3, OR5K4, OR6C65, OR6C68, OR11H12, OR4F21, OR5B3, OR9K2, OR4Q3, OR4M1, OR10J3, OR13G1, OR2B3, OR2J3, OR14J1, OR10C1, OR2A2, OR1D2, OR1F1, OR2C1, OR3A1, OR3A2, OR8U8, OR8U9, OR9G9, OR2S2, OR4F29, OR13A1, OR5H6, OR5H2, OR4K5, OR2H2, OR51G1, OR51B4, OR51B2, OR52N1, OR4F5, OR2A4, OR4K1, OR5AC2, OR11H1, OR4F17, OR4K15, OR8J3, OR51G2, OR51E2, OR4P4, OR4C15, OR4A5, OR4A16, OR4A15, OR10W1, OR2AE1, OR4F16, OR6N2, OR6K2, OR2L5, OR2G3, OR2G2, OR2C3, OR5V1, OR2B2, OR12D3, OR1A1, OR1D5, OR1E1, OR1E2, OR1G1, OR3A3, OR6A2) activates (+) GNAL
GNAL (any of GNAL, GNB1, GNG7, GNG13) activates (+) ADCY3
GUCY2D activates (+) 3',5'-cyclic GMP
3',5'-cyclic GMP activates (+) CNGA3; PRKG1; PDE2A
CNGA3 activates (+) Ligand-gated ion channel
calcium atom activates (+) CALML6
CALML6 (any of CALML6, CALML5, CALM1, CALM2, CALM3, CALML3) activates (+) CAMK2A; PDE1A
CALML6 (any of CALML6, CALML5, CALM1, CALM2, CALM3, CALML3) inhibits (-) CNGB1
CAMK2A (any of CAMK2A, CAMK2B, CAMK2D, CAMK2G) inhibits (-) ADCY3
calcium atom activates (+) NCALD
NCALD activates (+) GUCY2D
3',5'-cyclic GMP activates (+) CNGA3; PRKG1
RGS2 inhibits (-) ADCY3
ADCY3 activates (+) 3',5'-cyclic AMP
3',5'-cyclic AMP activates (+) CNGB1
CNGB1 (any of CNGB1, CNGA2, CNGA4) activates (+) Ligand-gated ion channel
CNGB1 (any of CNGB1, CNGA2, CNGA4) activates (+) calcium atom
calcium atom activates (+) ANO2
ANO2 activates (+) Ion channel